Pathway figure: Representative metabolic pathway maps of differentially expressed proteins involved in pyruvate metabolic in KEGG
Paper: Screening for proteins related to the biosynthesis of hispidin and its derivatives in Phellinus igniarius using iTRAQ proteomic analysis. Jinjing Guo, et al. BMC Microbiol. 2021;21:81. PMC7953727, F9
Automatic matches of the figure's words to Homo sapiens gene names (unchecked): CCL16, NDC80

Caption: Representative metabolic pathway maps of differentially expressed proteins involved in pyruvate metabolic in KEGG. The enzyme codes were noted as follows: pyruvate dehydrogenase (EC 1.2.4.1), dihydrolipoyllysine-residue acetyltransferase (EC 2.3.2.12), dihydrolipoamide dehydrogenase (EC 1.8.1.4). Red for upregulated proteins
